EC 2.1.1.129: inositol 4-methyltransferase

Other names: myo-inositol 4-O-methyltransferase; myo-inositol 6-O-methyltransferase; S-adenosyl-L-methionine:myo-inositol 4-O-methyltransferase
Class: Transferases (EC 2.-.-.-) > Transferring one-carbon groups (EC 2.1.-.-) > Methyltransferases (EC 2.1.1.-)
Reaction catalysed:
- myo-inositol + S-adenosyl-L-methionine = 1D-4-O-methyl-myo-inositol + S-adenosyl-L-homocysteine + H(+)
Rhea reactions: myo-inositol + S-adenosyl-L-methionine = 1D-4-O-methyl-myo-inositol + S-adenosyl-L-homocysteine + H(+) (RHEA:23248)
Comments:
- The enzyme from Vigna umbellata is highly specific for S-adenosyl-L-methionine.
- The enzyme also methylates 1L-1,2,4/3,5-cyclohexanepentol, 2,4,6/3,5-pentahydroxycyclohexanone, D,L-2,3,4,6/5-pentacyclohexanone and 2,2'-anhydro-2-C-hydroxymethyl-myo-inositol, but at lower rates than that of myo-inositol.
- Formerly EC 2.1.1.134.
Pathways recorded on its proteins:
- Polyol metabolism; myo-inositol metabolism (1)

Swiss-Prot proteins (1 in 1 organisms):
- Mesembryanthemum crystallinum (Common ice plant) (Cryophytum crystallinum): IMT1 (P45986)
